Organism: Phenylobacterium zucineum (strain HLK1)

Member: Bifunctional protein FolD, gene folD (PHZ_c2033), UniProt B4RE11, EC 1.5.1.5, 3.5.4.9
  (6R)-5,10-methylene-5,6,7,8-tetrahydrofolate + NADP(+) = (6R)-5,10-methenyltetrahydrofolate + NADPH [RHEA:22812]
  (6R)-5,10-methenyltetrahydrofolate + H2O = (6R)-10-formyltetrahydrofolate + H(+) [RHEA:23700]
  Function: Catalyzes the oxidation of 5,10-methylenetetrahydrofolate to 5,10-methenyltetrahydrofolate and then the hydrolysis of 5,10-methenyltetrahydrofolate to 10-formyltetrahydrofolate.
  Evidence for the pathway: by sequence model
Member: Serine hydroxymethyltransferase, gene glyA (PHZ_c1675), UniProt B4RB35, EC 2.1.2.1
  (6R)-5,10-methylene-5,6,7,8-tetrahydrofolate + glycine + H2O = (6S)-5,6,7,8-tetrahydrofolate + L-serine [RHEA:15481]
  Cofactors: pyridoxal 5'-phosphate
  Location: Cytoplasm
  Function: Catalyzes the reversible interconversion of serine and glycine with tetrahydrofolate (THF) serving as the one-carbon carrier. This reaction serves as the major source of one-carbon groups required for the biosynthesis of purines, thymidylate, methionine, and other important biomolecules. Also exhibits THF-independent aldolase activity toward beta-hydroxyamino acids, producing glycine and aldehydes, via a retro-aldol mechanism.
  Evidence for the pathway: by sequence model

Pathway: tetrahydrofolate interconversion (one-carbon metabolism) in Phenylobacterium zucineum (strain HLK1).
